MET8 (SGD:S000000417)
Organism: Saccharomyces cerevisiae S288C
Type: Gene Ontology causal activity model

Annotated activities:
- MET8 acts in sulfate assimilation [PMID 10051442]
- MET8 acts in siroheme biosynthetic process [PMID 9003798]
- MET8 has precorrin-2 dehydrogenase activity [PMID 10051442, PMID 11980703]